Proposed mechanisms of the antioxidative actions of Pistacia lentiscus var
Antioxidant and Cytoprotective Potential of the Essential Oil Pistacia lentiscus var. chia and Its Major Components Myrcene and α-Pinene. Vasileios Xanthis, et al. Antioxidants (Basel). 2021 Jan;10(1):127. PMC7830477, F7

Proposed mechanisms of the antioxidative actions of Pistacia lentiscus var. chia. Mastic essential oil confers a cytoprotective effect against H2O2- and UV-induced oxidative stress in skin epithelial cells by inducing NRF2 mRNA expression and subsequently upregulating the Nrf2–ARE pathway, which plays a fundamental role in maintaining cellular redox homeostasis. Under normal conditions, NRF2 is constitutively expressed at low levels, being repressed mainly by KEAP1 through ubiquitination and proteasomal degradation. When NRF2 is activated in response to oxidative stress it gets released from KEAP1, thereby avoiding degradation, and is translocated to the nucleus, where it binds to ARE along with the small musculoaponeurotic fibrosarcoma protein (sMaf) in the promoter regions of various antioxidant response proteins and phase II detoxifying enzymes. Activated ARE-driven downstream antioxidant defense mechanisms will lead to the restoration of normal physiological conditions and to the alleviation of oxidative stress. We propose that mastic essential oil activates the Nrf2–ARE pathway by inducing NRF2 expression, which potentially influences the pathway at different stages (e.g., expression, degradation, and activation), leading ultimately to the upregulation of the pathway and the transcriptional activation of antioxidant response proteins. The exact details of the mechanisms remain unknown and require further investigation (dashed lines). Mastic essential oil also exerts enhanced cell regeneration and wound healing actions.

Text mining of the figure suggests these Homo sapiens genes: CAT, SOD1, GSR, GPX1, GSTP1, HMOX1
